Aberrations in the Ras signaling pathway that lead to excessive proliferation
Myelodysplastic and myeloproliferative disorders of childhood. Henrik Hasle. Hematology Am Soc Hematol Educ Program. 2016 Dec 2;2016(1):598-604. PMC6142519, F3

Possible Homo sapiens genes, matched automatically to the figure's text: GRB2, GAB2, CBL, NF1
